A drug

Properties
  Formula: C13H16N2
  Exact mass: 200.1313
  Mol weight: 200.28

Efficacy
  Ectoparasiticide

Name of this drug: Demiditraz (USAN/INN)
KEGG drug D09709

Cross-references
  CAS: 944263-65-4
  PubChem: 124490449
  LigandBox: D09709
